Ortholog: cell division control protein 11
KEGG ortholog K16945
Symbol: CDC11

## Functional classification
  KEGG Orthology (KO) > Brite Hierarchies > Protein families: signaling and cellular processes > Cytoskeleton proteins
  Cytoskeleton proteins > Eukaryotic cytoskeleton proteins > Septins > Septins > Group 3

## Genes in model organisms
  Saccharomyces cerevisiae (budding yeast): CDC11
  Schizosaccharomyces pombe (fission yeast): spn3, spn7

## References
  Casamayor A and Snyder M. Molecular dissection of a yeast septin: distinct domains are required for septin interaction, localization, and function. Mol Cell Biol 23:2762-77 (2003) PMID:12665577
